Relations of Homo sapiens KCNE1 in HumanCyc, through Pathway Commons
The pairs below are inferred automatically from reactions and complexes. Any citations are for those, not for the pair itself.

KCNE1 catalyses a step that follows the step catalysed by SLC24A1.
KCNE1 catalyses a step that precedes the step catalysed by SLC24A1.
KCNE1 controls transport of the chemical potassium(1+) [PMID 9023774, 9230439, 9452476, 9831708, 10025409, 10219239 and 51 more].